Regulon: IAA1 regulon
Species: Arabidopsis thaliana
Database: AGRIS AtRegNet
Regulator gene: AT4G14560, indole-3-acetic acid inducible

Targets (1):
- PHB (AT2G34710), Homeobox-leucine zipper family protein / lipid-binding START domain-containing protein: direct, Taylor-Teeples et al. 2014, PMID 25533953
